sinefungin
Sus scrofa, Comparative Toxicogenomics Database, MeSH C006235

Sinefungin results in decreased activity of protein:
- COMT (PMID 26577531)
